Type: protein
Organism: Homo sapiens

Targets:
1. [this protein] up-regulates the activity of Cullin 1-RBX1-Skp1 (complex) by binding. PMID 21572392
2. [this protein] destabilizes SMURF1 by binding. PMID 21572392

Regulator: FBXL15
Identifier: Q9H469
Protein name: F-box/LRR-repeat protein 15